dhfr (ZFIN:ZDB-GENE-010406-5)
GO-CAM causal activity model. Organism: Danio rerio.

Annotated activities:
- dhfr has dihydrofolate reductase activity [PMID 18056255]
- dhfr acts causally upstream of or within heart morphogenesis [PMID 17637246]
- dhfr acts causally upstream of or within embryonic morphogenesis [PMID 22480165]
- dhfr acts causally upstream of or within heart looping [PMID 22480165]
- dhfr acts causally upstream of or within bulbus arteriosus development [PMID 22113051]
- dhfr acts causally upstream of or within heart contraction [PMID 17637246]
- dhfr acts causally upstream of or within folic acid metabolic process [PMID 22480165]